Drug: Potassium carbonate (JP18/USP)
KEGG drug D02038
Also called: Racol (TN)

Properties:
  Formula: CO3. 2K
  Exact mass: 137.9122
  Mol weight: 138.21

Efficacy:
  Pharmaceutic aid (alkalizing)

Classification:
  Drugs listed in the Japanese Pharmacopoeia > Chemicals

Cross-references:
  CAS: 584-08-7
  PubChem: 7849100
  LigandBox: D02038
  NIKKAJI: J442A
